MNXR161832: Phospholipid: diacylglycerol acyltransferase (18:1(9Z)/16:1(9Z)/18:1(9Z))

Reaction: 1-20:5(5Z,8Z,11Z,14Z,17Z)-2-lysophosphatidylethanolamine (MNXM1091657) + Triacylglycerol (18:1(9Z)/16:1(9Z)/18:1(9Z)) (MNXM1094217) = Phosphatidylethanolamine(20:5(5Z,8Z,11Z,14Z,17Z)/18:1(9Z)) (MNXM1093903) + 1,2-Diacyl-sn-glycerol (1-(9Z)-octadecenoyl,2-(9Z)-hexadecenoyl, 18:1(9Z)/16:1(9Z)) (MNXM147343)
Not balanced or not checked.

The same reaction in each source database:
- BiGG PLDAGAT_OLE_HDE_OLE_PE_14_c (Phospholipid: diacylglycerol acyltransferase (18:1(9Z)/16:1(9Z)/18:1(9Z))): 1-20:5(5Z,8Z,11Z,14Z,17Z)-2-lysophosphatidylethanolamine + Triacylglycerol (18:1(9Z)/16:1(9Z)/18:1(9Z)) = 1,2-Diacyl-sn-glycerol (1-(9Z)-octadecenoyl,2-(9Z)-hexadecenoyl, 18:1(9Z)/16:1(9Z)) + Phosphatidylethanolamine(20:5(5Z,8Z,11Z,14Z,17Z)/18:1(9Z))
